trans-cyclopropane-keto-meroacid-1-AMP (cpd16987) in ModelSEED biochemistry

formula C70H127N5O9P, charge -1, mass 1212.0

Formed in:
- AMP + 2 H+ + trans-cyclopropane-keto-meroacid-1-ACP <=> ACP + trans-cyclopropane-keto-meroacid-1-AMP (rxn13469)
Consumed in:
- H2O + carboxy hexacosanoyl-CoA + trans-cyclopropane-keto-meroacid-1-AMP <=> CoA + CO2 + AMP + trans-cyclopropane-keto-meroacid-1-mycolate (rxn13515)